PhsR regulon
Shewanella pealeana ATCC 700345, RegPrecise 3

Biological process: Thiosulfate reduction
Effector: Thiosulfate
Regulator family: LuxR
Regulator locus tag: Spea_3041
Regulog: PhsR - Shewanellaceae
Regulator type: Transcription factor
Regulation mode: activator
Size: 3 genes in 1 operons
Method: comparative genomics reconstruction; positions are relative to the first gene's start codon

Regulated operons:
- phsA-phsB-phsC. Sites: CTTTATGTGGTTTACCACAATTTA at -238 (score 6.2); CTGTATGTGGTTTACCACAATATT at -144 (score 5.9). Genes: phsA (Spea_3039): Thiosulfate reductase precursor (EC 1.-.-.-); phsB (Spea_3038): Thiosulfate reductase electron transport protein phsB; phsC (Spea_3037): Thiosulfate reductase cytochrome B subunit.
